RORB: pathway-derived functional interactions
Reactome functional interaction network. Organism: Homo sapiens.

RORB acts on and is inhibited (-) by [activation, inhibition, same complex, shared input] NCOR1.
RORB acts on and is inhibited (-) by [activation, inhibition] HDAC3, NR1D1.
RORB is acted on by [expression control, same complex, shared input] EP300.
RORB is functionally linked, without direction, to [same complex, shared input] MED1, NCOR2, NRIP1, PPARGC1A.
RORB is functionally linked, without direction, to [same reaction] SIRT1.